trans, trans-farnesyl diphosphate biosynthesis

Organism: Arabidopsis thaliana
Source: AraCyc 15.0

Reaction steps:
1. isopentenyl diphosphate <=> dimethylallyl diphosphate (EC 5.3.3.2; IPPISOM-RXN)
   enzyme: isopentenyl-diphosphate delta-isomerase, encoded by IPP2 (AT3G02780.1); evidence: experimental, PMID 9484444
   enzyme: isopentenyl-diphosphate Δ-isomerase, encoded by AT1G79690.1; evidence: computational
   enzyme: isopentenyl diphosphate isomerase, encoded by IPP1 (AT5G16440.1), IPP2 (AT3G02780.1); evidence: experimental, PMID 9484444
   enzyme: isopentenyl-diphosphate delta-isomerase, encoded by IPP1 (AT5G16440.1); evidence: experimental, PMID 18319397, 9484444
2. dimethylallyl diphosphate + isopentenyl diphosphate => geranyl diphosphate + diphosphate (EC 2.5.1.1; GPPSYN-RXN)
   enzyme: dimethylallyltranstransferase, encoded by AT3G14510.1, GGPS3 (AT3G14550.1), GGPS4 (AT2G18640.1), AT4G38460.1, GGPS2 (AT2G23800.1), AT2G18620.1, AT3G20160.1, AT3G32040.1, AT3G14530.1, GGPS6 (AT1G49530.1), AT3G29430.1, GGPS1 (AT4G36810.1); evidence: computational
   enzyme: dimethylallyltranstransferase, encoded by FPS1 (AT5G47770.1); evidence: experimental, PMID 7858223
   enzyme: dimethylallyltranstransferase, encoded by FPS2 (AT4G17190.1); evidence: experimental, PMID 8631820
   enzyme: geranylpyrophosphate synthase, encoded by GPPS (AT2G34630.2); evidence: experimental, PMID 11069698
3. geranyl diphosphate + isopentenyl diphosphate => (2E,6E)-farnesyl diphosphate + diphosphate (EC 2.5.1.10; FPPSYN-RXN)
   enzyme: (2E,6E)-farnesyl diphosphate synthase, encoded by AT4G38460.1, AT3G29430.1, AT3G14530.1, GGPS6 (AT1G49530.1), GGPS4 (AT2G18640.1), AT3G14510.1, AT3G20160.1, AT2G18620.1, AT3G32040.1, GGPS1 (AT4G36810.1), GGPS3 (AT3G14550.1), GGPS2 (AT2G23800.1); evidence: computational
   enzyme: geranyltranstransferase, encoded by FPS2 (AT4G17190.1); evidence: experimental, PMID 8631820
   enzyme: geranyltranstransferase, encoded by FPS1 (AT5G47770.1); evidence: experimental, PMID 7858223

Genes (18): IPP2, NUDT3, IPP1, AT3G14510, FPS1, GGPS3, FPS2, GGPS4, GGR, GGPS2, AT2G18620, AT3G20160, AT3G32040, GPS1, AT3G14530, GGPS6, AT3G29430, GGPS1

Identifier: PWY-5123
Synonyms: FPP biosynthesis; trans, trans-farnesyl diphosphate biosynthesis
Pathway class: All-Trans-Farnesyl-PP-Biosynthesis
Part of: superpathway of geranylgeranyl diphosphate biosynthesis II (via MEP)
Evidence: experimental
References: PMID 7858223, 8631820

Summary:
General Information: Farnesyl pyrophosphate (FPP) is a crucial compound involved in the biosynthesis of a variety of terpenoids including sesquiterpenoids and sterols. Moreover, FPP is also used in posttranslational modifications of proteins (farnesylation) which is believed to act as a membrane attachment device. The biosynthesis of FPP is largely thought to occur in the cytosol where sesquiterpenoids and sterols are produced. This cytosolic FPP is synthesized from the condensation of DMAPP (dimethylallyl pyrophosphate) and two molecules of IPP (isopentenyl pyrophosphate) originating from the mevalonate pathway I [PMID 16179482, 11289612]. However, FPP is also found in other plant organelles (plastids and mitochondria [PMID 14630967, 16179482]) where IPP and DMAPP may also originate from the methylerythritol phosphate pathway I instead of the mevalonate pathway. The synthesis of FPP is the result of two head-to-tail condensation reactions: first GPP (geranyl pyrophosphate) is formed from the condensation of DMAPP and IPP; another IPP molecule is then added to form FPP.
